Organism: Homo sapiens
General function: Involved in Rho guanyl-nucleotide exchange factor activity
Specific function: May function as Rho-guanine nucleotide exchange factor
Domains: PH (PF00169), FERM_M (PF00373), RhoGEF (PF00621), FA (PF08736), FERM_C (PF09380), FERM_N (PF09379)

Associated metabolites:
Cyclic AMP

Gene Ontology:
Component: extrinsic to membrane; non-membrane-bounded organelle; cell part; intracellular part; cytoplasm; intracellular non-membrane-bounded organelle; cytoskeleton; intracellular; organelle; membrane part
Function: gtpase regulator activity; enzyme regulator activity; nucleoside-triphosphatase regulator activity; small gtpase regulator activity; ras guanyl-nucleotide exchange factor activity; rho guanyl-nucleotide exchange factor activity; cytoskeletal protein binding; binding; protein binding
Process: regulation of cell communication; regulation of rho protein signal transduction; regulation of ras protein signal transduction; biological regulation; regulation of biological process; regulation of small gtpase mediated signal transduction; regulation of signal transduction; regulation of cellular process

References:
PMID 15489334, PMID 18669648, PMID 17924679, PMID 18187866, PMID 19413330, PMID 18220336, PMID 16959974, PMID 15057823, PMID 18318008, PMID 9425278

Protein: FERM, RhoGEF and pleckstrin domain-containing protein 1 (gene FARP1, UniProt Q9Y4F1, HMDBP08127, locus 13q32.2); also called Chondrocyte-derived ezrin-like protein, PH domain-containing family C member 2, Pleckstrin homology domain-containing family C member 2